Signaling by FGFR in disease

Organism: Homo sapiens
Source: Reactome R-HSA-1226099

A number of skeletal and developmental diseases have been shown to arise as a result of mutations in the FGFR1, 2 and 3 genes. These include dwarfism syndromes (achondroplasia, hypochondroplasia and the neonatal lethal disorders thanatophoric dysplasia I and II), as well as craniosynostosis disorders such as Pfeiffer, Apert, Crouzon, Jackson-Weiss and Muenke syndromes (reviewed in Webster and Donoghue 1997; Burke, 1998, Cunningham, 2007; Harada, 2009). These mutations fall into four general regions of the receptor: a) the immunoglobulin (Ig)-like domain II-III linker region, b) the alternatively spliced second half of the Ig III domain, c) the transmembrane domain and d) the tyrosine kinase domain (reviewed in Webster and Donoghue, 1997). With the exception of mutations in class b), which affect only the relevant splice variant, these mutations may be present in either the 'b' or 'c' isoforms. These activating mutations affect FGFR function by altering or expanding the ligand-binding range of the receptors (see for instance Ibrahimi, 2004a), by promoting ligand-independent dimerization (for instance, Galvin,1996; Neilson and Friesel, 1996; d'Avis,1998) or by increasing the activity of the kinase domain (for instance, Webster, 1996; Naski, 1996; Tavormina, 1999; Bellus, 2000). Thus, a number of the point mutations found in FGFR receptors alter their activity without altering their intrinsic kinase activity. Many of the mutations that promote constitutive dimerization do so by creating or removing cysteine residues; the presence of an unpaired cysteine in the receptor is believed to promote dimerization through the formation of intramolecular disulphide bonds (Galvin, 1996; Robertson, 1998). Paralogous mutations at equivalent positions have been identified in more than one FGF receptor, sometimes giving rise to different diseases. For instance, mutation of the highly conserved FGFR2 Ser252-Pro253 dipeptide in the region between the second and third Ig domain is responsible for virtually all cases of Apert Syndrome (Wilkie, 1995), while paralogous mutations in FGFR1 (S252R) and FGFR3 (P250R) are associated with Pfeiffer and Crouzon syndromes, respectively (Bellus, 1996). FGFR4 is unique in that mutations of this gene are not known to be associated with any developmental disorders.
Recently, many of the same activating mutations in the FGFR genes that have been characterized in skeletal and developmental disorders have begun to be identified in a range of cancers (reviewed in Turner and Gross, 2010; Greulich and Pollock, 2011; Wesche, 2011). The best established link between a somatic mutation of an FGFR and the development of cancer is in the case of FGFR3, where 50% of bladder cancers have mutations in the FGFR3 coding sequence. Of these mutations, which largely match the activating mutations seen in thanatophoric dysplasias, over half occur at a single residue (S249C) (Cappellen, 1999; van Rhijn, 2002). Activating mutations have also been identified in the coding sequences of FGFR1, 2 and 4 (for review, see Wesche, 2011)
In addition to activating point mutations, the FGFR1, 2 and 3 genes are subject to misregulation in cancer through gene amplification and translocation events, which are thought to lead to overexpression and ligand-independent dimerization (Weiss, 2010; Turner, 2010; Kunii, 2008; Takeda, 2007; Chesi, 1997; Avet-Loiseau, 1998; Ronchetti, 2001). It is important to note, however, that in each of these cases, the amplification or translocation involve large genomic regions encompassing additional genes, and the definitive roles of the FGFR genes in promoting oncogenesis has not been totally established. In the case of FGFR1, translocation events also give rise to FGFR1 fusion proteins that contain the intracellular kinase domain of the receptor fused to a dimerization domain from the partner gene. These fusions, which are expressed in a pre-leukemic myeloproliferative syndrome, dimerize constitutively based on the dimerization domain provided by the fusion partner and are constitutively active (reviewed in Jackson, 2010).
PMID: 10053006, 19066716, 8755573, 17505008, 17552943, 8841188, 21367659, 9538690, 11429702, 20226962, 11055896, 9865713, 20179196, 9438390, 8640234, 9207791, 9539778, 10471491, 21160078, 21711248, 18381441, 8599935, 20094046, 8798788, 12461689, 9154000

Part of: Diseases of signal transduction by growth factor receptors and second messengers
Sub-pathways:
- Signaling by FGFR1 in disease
- Signaling by FGFR2 in disease
- Signaling by FGFR3 in disease
- Signaling by FGFR4 in disease

Members (sub-pathways included) (65): 11581, BAG4, BCR, CEP43, CHEBI:156377, CNTRL, CPSF6, CUX1, ERLIN2, FGF1, FGF10, FGF16, FGF17, FGF18, FGF2, FGF20, FGF22, FGF23, FGF3, FGF4, FGF5, FGF6, FGF7, FGF8, FGF9, FGFR1, FGFR1OP2, FGFR2, FGFR3, FGFR4, FRS2, GAB1, GAB2, GRB2, GTF2F1, GTF2F2, HRAS, KRAS, LRRFIP1, MYO18A, NCBP1, NCBP2, NRAS, PIK3CA, PIK3R1, PLCG1, POLR2A, POLR2B, POLR2C, POLR2D, POLR2E, POLR2F, POLR2G, POLR2H, POLR2I, POLR2J, POLR2K, POLR2L, SOS1, STAT1, STAT3, STAT5A, STAT5B, TRIM24, ZMYM2